Pathway figure: Interaction mechanism of nickel ions with L929 cells based on integrative analysis of proteomics and metabolomics data
Paper: The interaction mechanism of nickel ions with L929 cells based on integrative analysis of proteomics and metabolomics data. Yajing Zhang, et al. Regen Biomater. 2022;9:rbac040. PMC9258689, F4
Possible Homo sapiens genes, matched automatically to the figure's text: IDH2, IDH1, PGD, GPX1, GPX4, SRM, PEPB, LAP3, PEPD, GATA1

Caption: Glutathione metabolic pathway [] and the included differentially expressed proteins and metabolites with upstream and downstream relationships in the Ni2+-treated groups.
